SLC1A3 (Homo sapiens): relations recorded in Comparative Toxicogenomics Database
This database curates links between chemicals and genes. Its gene-to-gene pairs are inferred by rule, often only because both genes are linked to the same chemical, so the cited papers may not show a direct effect.

SLC1A3 has its expression controlled by NOG [PMID 27188386].
SLC1A3 is affected by 17beta-estradiol [PMID 20660070, 22154832]; 2,2',4,4',5,5'-hexachlorobiphenyl [PMID 23146750]; 2,2',4,4'-Tetrabromodiphenyl ether [PMID 23146750]; 2,3,7,8-tetrachlorodibenzodioxine [PMID 21570461, 22298810, 26377647]; 2-palmitoylglycerol [PMID 37199045]; CGP 52608 [PMID 28238834]; Copper [PMID 20971185]; N(alpha)-methyl-L-tryptophan [PMID 31054353]; aflatoxin B1 [PMID 22100608]; all-trans-retinoic acid [PMID 21934132]; amiodarone [PMID 36586010]; belinostat [PMID 27188386]; benzo[a]pyrene [PMID 22300585, 22316170, 27901495, 32717239]; bisphenol A [PMID 20170705, 25181051, 32363662]; calcitriol [PMID 27107558]; cholesterol [PMID 26296894]; cobalt dichloride [PMID 22941251]; coumarin [PMID 35688186]; dexamethasone [PMID 22733784, 25047013]; dorsomorphin [PMID 27188386]; doxorubicin [PMID 29803840]; genistein [PMID 26865667, 32186404]; hexadecanoic acid [PMID 28073184]; hydrogen peroxide [PMID 20044591]; ivermectin [PMID 32959892].
SLC1A3 is affected by manganese(II) chloride [PMID 12387356, 19615351, 24782323, 29183790, 29778792]; medroxyprogesterone acetate [PMID 20843944]; methylarsonous acid [PMID 23487506]; mono(2-ethylhexyl) phthalate [PMID 36695872]; panobinostat [PMID 26272509, 27188386]; paracetamol [PMID 29067470, 33387578]; picoxystrobin [PMID 33512557]; progesterone [PMID 20660070, 22154832]; sodium arsenite [PMID 22714537, 29301061, 31170414]; sulforaphane [PMID 31838189]; sunitinib [PMID 31533062]; testosterone [PMID 33359661]; trichostatin A [PMID 24935251, 26272509, 27188386]; triclosan [PMID 30510588]; valproic acid [PMID 23179753, 24383497, 24935251, 25979313, 26272509, 27188386 and 2 more]; vorinostat [PMID 26272509, 27188386]; zoledronic acid [PMID 24714768].
SLC1A3 is in a complex with RORA.